Prdx1: innate immunity interactions
Curated in InnateDB. Organism: Mus musculus.

Eed interacts with Prdx1 (physical association). coimmunoprecipitation, stem cell, embryo, PMID 24457600; affinity chromatography technology, PMID 24457600